A biosynthetic gene cluster
Organism: Kutzneria albida DSM 43870 (NCBI taxon 1449976)
Biosynthetic class: PKS
Locus: CP007155.1, positions 7362971-7504512. Evidence linking the locus to the compound: Homology-based prediction [doi:10.1186/1471-2164-15-885]
Annotation: completeness unknown, quality questionable.

Genes, in cluster order
- acuX1 (KALB_6558, AHH99917.1; 566 aa, - strand): AcuX1
- acuGT8 (KALB_6559, AHH99918.1; 405 aa, - strand): glycosyltransferase. predicted role: biosynthetic, additional; domains MGT
- acuAVIII (KALB_6560, AHH99919.1; 3713 aa, - strand): PKS I. predicted role: biosynthetic; domain order PKS_Docking_Nterm - PKS_KS(Modular-KS) - PKS_AT - PKS_DH - PKS_KR - ACP - PKS_KS(Modular-KS) - PKS_AT - PKS_DH - PKS_KR - PKS_PP - Thioesterase
- acuAVII (KALB_6561, AHH99920.1; 2967 aa, - strand): PKS I. predicted role: biosynthetic; domain order PKS_Docking_Nterm - PKS_KS(Modular-KS) - PKS_AT - PKS_KR - ACP - PKS_KS(Modular-KS) - PKS_AT - PKS_KR - ACP - PKS_Docking_Cterm
- acuAVI (KALB_6562, AHH99921.1; 7833 aa, - strand): PKS I. predicted role: biosynthetic; domain order PKS_Docking_Nterm - PKS_KS(Modular-KS) - PKS_AT - PKS_KR - PKS_PP - PKS_KS(Modular-KS) - PKS_AT - PKS_KR - ACP - PKS_KS(Modular-KS) - PKS_AT - PKS_DH - PKS_PP - PKS_KS(Modular-KS) - PKS_AT - PKS_KR - PKS_PP - PKS_KS(Modular-KS) - PKS_AT - PKS_DH - PKS_ER - PKS_KR - ACP - PKS_Docking_Cterm
- acuAV (KALB_6563, AHH99922.1; 4408 aa, - strand): PKS I. predicted role: biosynthetic; domain order PKS_KS(Modular-KS) - PKS_AT - PKS_KR - ACP - PKS_KS(Modular-KS) - PKS_AT - PKS_KR - ACP - PKS_KS(Modular-KS) - PKS_AT - PKS_KR - PKS_PP - PKS_Docking_Cterm
- acuAIV (KALB_6564, AHH99923.1; 3214 aa, - strand): PKS I. predicted role: biosynthetic; domain order PKS_Docking_Nterm - PKS_KS(Modular-KS) - PKS_AT - PKS_DH - PKS_KR - PKS_PP - PKS_KS(Modular-KS) - PKS_AT - PKS_KR - PKS_PP - PKS_Docking_Cterm
- acuAIII (KALB_6565, AHH99924.1; 1754 aa, - strand): PKS I. predicted role: biosynthetic; domain order PKS_KS(Modular-KS) - PKS_AT - PKS_DH - PKS_KR - PKS_PP - PKS_Docking_Cterm
- acuAII (KALB_6566, AHH99925.1; 4994 aa, - strand): PKS I. predicted role: biosynthetic; domain order PKS_Docking_Nterm - PKS_KS(Modular-KS) - PKS_AT - PKS_KR - ACP - PKS_KS(Modular-KS) - PKS_AT - PKS_DH - PKS_ER - PKS_KR - ACP - PKS_KS(Modular-KS) - PKS_AT - PKS_KR - PKS_PP - PKS_Docking_Cterm
- acuAI (KALB_6567, AHH99926.1; 5521 aa, - strand): PKS I. predicted role: biosynthetic; domain order PKS_Docking_Nterm - PKS_KS(Modular-KS) - PKS_AT - PKS_DH - PKS_ER - PKS_KR - ACP - PKS_KS(Modular-KS) - PKS_AT - PKS_KR - ACP - PKS_KS(Modular-KS) - PKS_AT - PKS_DH - PKS_ER - PKS_KR - PKS_PP - PKS_Docking_Cterm
- acuO2 (KALB_6568, AHH99927.1; 403 aa, - strand): cytochrome P450 hydroxylase. predicted role: biosynthetic, additional; domains p450
- acuGT7 (KALB_6569, AHH99928.1; 411 aa, - strand): glycosyltransferase. predicted role: biosynthetic; domains MGT
- acuGT6 (KALB_6570, AHH99929.1; 404 aa, - strand): glycosyltransferase. predicted role: biosynthetic; domains MGT
- acuS6 (KALB_6571, AHH99930.1; 288 aa, - strand): glucose-1-phosphate thymidylyltransferase. predicted role: biosynthetic, additional; domains NTP_transf_3
- acuW (KALB_6572, AHH99931.1; 598 aa, - strand): ABC transporter protein. predicted role: transport
- acuR5 (KALB_6573, AHH99932.1; 196 aa, + strand): TetR family transcription regulator. predicted role: regulatory
- acuGT5 (KALB_6574, AHH99933.1; 406 aa, + strand): glycosyltransferase. predicted role: biosynthetic; domains MGT
- acuGT4 (KALB_6575, AHH99934.1; 396 aa, - strand): glycosyltransferase. predicted role: biosynthetic; domains MGT
- acuS5 (KALB_6576, AHH99935.1; 266 aa, - strand): NDP-hexose-4-ketoreductase. predicted role: biosynthetic, additional; domains RmlD_sub_bind
- acuH (KALB_6577, AHH99936.1; 536 aa, - strand): beta-hexosaminidase
- acuN2 (KALB_6578, AHH99937.1; 411 aa, + strand): aminotransferase. predicted role: biosynthetic, additional; domain order Aminotran_1_2
- acuGT3 (KALB_6579, AHH99938.1; 416 aa, + strand): antibiotic resistance macrolide glycosyltransferase. predicted role: biosynthetic; domains MGT
- acuN1 (KALB_6580, AHH99939.1; 369 aa, + strand): aminotransferase. predicted role: biosynthetic, additional; domains DegT_DnrJ_EryC1
- acuGT2 (KALB_6581, AHH99940.1; 415 aa, + strand): glycosyltransferase. predicted role: biosynthetic; domains MGT
- acuS4 (KALB_6582, AHH99941.1; 488 aa, - strand): NDP-hexose 2,3-dehydratase
- acuS3 (KALB_6583, AHH99942.1; 201 aa, - strand): dTDP-4-dehydrorhamnose 3,5-epimerase. predicted role: biosynthetic, additional; domains dTDP_sugar_isom
- acuGT1 (KALB_6584, AHH99943.1; 399 aa, + strand): glycosyltransferase. predicted role: biosynthetic; domains MGT
- acuS2 (KALB_6585, AHH99944.1; 324 aa, + strand): dTDP-glucose 4,6-dehydratase. predicted role: biosynthetic, additional; domain order NAD_binding_4
- acuR4 (KALB_6586, AHH99945.1; 246 aa, - strand): LuxR-family transcription regulator
- acuO1 (KALB_6587, AHH99946.1; 288 aa, + strand): F420 monooxygenase. predicted role: biosynthetic, additional
- acuS1 (KALB_6588, AHH99947.1; 400 aa, - strand): NDP-hexose-C3-methyltransferase
- acuR3 (KALB_6589, AHH99948.1; 927 aa, - strand): LuxR-family transcription regulator. predicted role: regulatory
- acuR2 (KALB_6590, AHH99949.1; 872 aa, - strand): LuxR-family transcription regulator. predicted role: regulatory
- acuR1 (KALB_6591, AHH99950.1; 888 aa, - strand): LuxR-family transcription regulator. predicted role: regulatory

References: doi:10.1186/1471-2164-15-885, doi:10.7164/antibiotics.36.1097

This cluster makes aculeximycin (MIBiG BGC0000002).

Compounds
- aculeximycin: C81H144N2O33, 1672.9651 Da; SMILES CCCC(C(C)C(C(CC)/C=C/C(C(C)C1C/C=C(/C(C(C(CC(C(C(CC2CC(C(C(O2)(CC(C(CCC(CC(C/C=C(/C(=O)O1)\CC)O)O)C)O[C@H]3[C@@H]([C@H]([C@@H]([C@H](O3)C)O)O[C@H]4C[C@H]([C@@H]([C@H](O4)C)O)N)O[C@H]5[C@@H]([C@H]([C@@H]([C@H](O5)C)O)O)O)O)O)O)O)C)O)O[C@H]6[C@H]([C@H]([C@@H]([C@H](O6)CO)O)O)O)C)O)\C)O)O)O[C@H]7C[C@]([C@@H]([C@@H](O7)C)O)(C)N; bioactivity: Antibiotic (antibacterial); structure evidence: Other (Bioinformatic analysis) [doi:10.1186/1471-2164-15-885]; database ids npatlas:NPA09222, pubchem:6449919, npatlas:NPA009222